Pathway: L-histidine degradation into L-glutamate
Organism: Burkholderia vietnamiensis (strain G4 / LMG 22486) (Burkholderia cepacia (strain R1808))

Class: Amino-acid degradation

Sub-pathway: N-formimidoyl-L-glutamate from L-histidine
Step 1 of 3: Histidine ammonia-lyase, gene hutH (Bcep1808_2247), UniProt A4JG46, EC 4.3.1.3
  L-histidine = trans-urocanate + NH4(+) [RHEA:21232]
  Location: Cytoplasm
  Evidence for the pathway: by sequence model
